Reaction: NADH + UDP-2-acetamido-3-dehydro-2-deoxy-alpha-D-glucopyranose + H(+) = UDP-N-acetyl-alpha-D-glucosamine + NAD(+)
Mass and charge balanced.
Compounds:
- NADH (MNXM10; chebi:57945), C21H27N7O14P2, charge -2, SMILES NC(=O)C1=CN([C@@H]2O[C@H](COP(=O)([O-])OP(=O)([O-])OC[C@H]3O[C@@H](N4C=NC5=C4N=CN=C5N)[C@H](O)[C@@H]3O)[C@@H](O)[C@H]2O)C=CC1
- UDP-2-acetamido-3-dehydro-2-deoxy-alpha-D-glucopyranose (MNXM1100491; chebi:78981), C17H23N3O17P2, charge -2, SMILES CC(=O)N[C@@H]1C(=O)[C@H](O)[C@@H](CO)O[C@@H]1OP(=O)([O-])OP(=O)([O-])OC[C@H]1O[C@@H](N2C=CC(=O)NC2=O)[C@H](O)[C@@H]1O
- H(+) (MNXM1; mnx:PROTON), H, charge 1, SMILES [H+]
- UDP-N-acetyl-alpha-D-glucosamine (MNXM1104529; chebi:57705), C17H25N3O17P2, charge -2, SMILES CC(=O)N[C@H]1[C@@H](OP(=O)([O-])OP(=O)([O-])OC[C@H]2O[C@@H](N3C=CC(=O)NC3=O)[C@H](O)[C@@H]2O)O[C@H](CO)[C@@H](O)[C@@H]1O
- NAD(+) (MNXM8; chebi:57540), C21H26N7O14P2, charge -1, SMILES NC(=O)C1=CC=C[N+]([C@@H]2O[C@H](COP(=O)([O-])OP(=O)([O-])OC[C@H]3O[C@@H](N4C=NC5=C4N=CN=C5N)[C@H](O)[C@@H]3O)[C@@H](O)[C@H]2O)=C1

The same reaction in each source database:
- KEGG: UDP-N-acetyl-alpha-D-glucosamine + NAD+ <=> UDP-2-acetamido-3-dehydro-2-deoxy-alpha-D-glucopyranose + NADH + H+
- MetaCyc: UDP-N-acetyl-alpha-D-glucosamine + NAD+ => UDP-N-acetyl-3-dehydro-alpha-D-glucosamine + NADH + H+
- Rhea: UDP-N-acetyl-alpha-D-glucosamine + NAD(+) = UDP-2-acetamido-3-dehydro-2-deoxy-alpha-D-glucopyranose + NADH + H(+)
- ModelSEED: NAD + UDP-N-acetylglucosamine = NADH + H+ + UDP-2-deoxy-2-acetamido-3-dehydro-alpha-D-glucopyranose

Names: UDP-N-acetyl-alpha-D-glucosamine:NAD+ 3-oxidoreductase; UDP-N-acetylglucosamine 3-dehydrogenase
EC numbers: 1.1.1.374 (UDP-N-acetylglucosamine 3-dehydrogenase)
Source identifiers: KEGG R10785, MetaCyc RXN-15615, Rhea 42660, ModelSEED rxn45817
MetaNetX MNXR114101
